Pathway: 1,4-dihydroxy-2-naphthoate biosynthesis
Organism: Prochlorococcus marinus (strain MIT 9211)

Class: Quinol/quinone metabolism

Sub-pathway: 1,4-dihydroxy-2-naphthoate from chorismate
Step 7 of 7: 1,4-dihydroxy-2-naphthoyl-CoA hydrolase, gene P9211_01911, UniProt A9BD34, EC 3.1.2.28
  1,4-dihydroxy-2-naphthoyl-CoA + H2O = 1,4-dihydroxy-2-naphthoate + CoA + H(+) [RHEA:26309]
  Evidence for the pathway: by sequence model
